zfpm2a (ZFIN:ZDB-GENE-060130-4)
Organism: Danio rerio
Type: Gene Ontology causal activity model

Annotated activities:
- zfpm2a has protein binding [PMID 16316643]